Candidate Homo sapiens genes, from OCR of the figure and alias matching: TRIB3, DDX5, BRCA1, RAD51AP1
Candidate Mus musculus genes, from OCR of the figure and alias matching: Trib3, Ddx5, Brca1, Rad51ap1

Caption: Proposed molecular mechanism of TRIB3/DDX5‐mediated G‐quadruplex resolution under glutamine (Gln) deprivation. Gln deprivation induces nuclear oxidative stress in hepatocellular carcinoma (HCC) cells, activating c‐Jun and upregulating TRIB3 transcription. The stress‐induced TRIB3 protein recruits DDX5 to resolve genomic G4 structures, facilitating transcriptional activation of homologousrecombination (HR) pathway genes (including BRCA1 and RAD51AP1) and promoting DNA damage repair, thereby countering oxidative stress‐induced genomic instability
Paper: Glutamine Deprivation Triggers Tribbles Homolog 3 Dependent G‐Quadruplex Resolution to Maintain DNA Repair and Tumor Survival. Qiang Ji, et al. Adv Sci (Weinh). 2026 May;13(27). PMC13170200, F8
Pathway figure: Proposed molecular mechanism of TRIB3/DDX5‐mediated G‐quadruplex resolution under glutamine (Gln) deprivation
